One subsystem of Canto-Encalada2022-FBA of simultaneous degradation of ammonia and pollutants (BioModels BIOMD0000001061), a genome-scale metabolic model of Nitrosomonas europaea: 15 reactions and 15 genes.
The model assigns no subsystems; reactions are grouped by the KEGG pathway of their KEGG reaction, so a group may be only a fragment of its pathway.

reaction | equation | compartment | EC | gene rule | PMID
L-alanine transaminase | 2-Oxoglutarate + L-Alanine <-> L-Glutamate + Pyruvate | cytosol | 2.6.1.2 | ALW85_RS12345 | -
Aspartate transaminase | 2-Oxoglutarate + L-Aspartate <-> L-Glutamate + Oxaloacetate | cytosol | 2.6.1.1 | ALW85_RS04105 | -
Malate dehydrogenase | L-Malate + NAD+ <-> H+ + NADH + Oxaloacetate | cytosol | 1.1.1.299, 1.1.1.37 | ALW85_RS04035 | -
Pyruvate,phosphate dikinase. | ATP + Phosphate + Pyruvate -> AMP + H+ + Phosphoenolpyruvate + Diphosphate | cytosol | 2.7.9.1 | ALW85_RS12335 | -
Phosphoenolpyruvate carboxylase | CO2 + H2O + Phosphoenolpyruvate -> H+ + Oxaloacetate + Phosphate | cytosol | 4.1.1.31 | ALW85_RS03100 | -
Fructose-bisphosphate aldolase | D-Fructose 1,6-bisphosphate <-> Dihydroxyacetone phosphate + Glyceraldehyde 3-phosphate | cytosol | 4.1.2.13 | ALW85_RS01710 | -
Sedoheptulose 1,7-bisphosphate D-glyceraldehyde-3-phosphate-lyase | Sedoheptulose 1,7-bisphosphate <-> Dihydroxyacetone phosphate + D-Erythrose 4-phosphate | cytosol | 4.1.2.13 | ALW85_RS01710 | -
Triose-phosphate isomerase | Dihydroxyacetone phosphate <-> Glyceraldehyde 3-phosphate | cytosol | 5.3.1.1 | ALW85_RS09265 | -
Glyceraldehyde-3-phosphate dehydrogenase | Glyceraldehyde 3-phosphate + NAD+ + Phosphate <-> 3-Phospho-D-glyceroyl phosphate + H+ + NADH | cytosol | 1.2.1.12, 1.2.1.59 | ALW85_RS01725 | -
Phosphoglycerate kinase | 3-Phospho-D-glycerate + ATP <-> 3-Phospho-D-glyceroyl phosphate + ADP | cytosol | 2.7.2.3 | ALW85_RS01720 | -
Ribulose 5-phosphate 3-epimerase | D-Ribulose 5-phosphate <-> D-Xylulose 5-phosphate | cytosol | 5.1.3.1 | ALW85_RS11215 | -
Malic enzyme (NAD) | L-Malate + NAD+ -> CO2 + NADH + Pyruvate | cytosol | 1.1.1.38, 1.1.1.39 | ALW85_RS02315 | -
Phosphoribulokinase | ATP + D-Ribulose 5-phosphate -> ADP + H+ + D-Ribulose 1,5-bisphosphate | cytosol | 2.7.1.19 | ALW85_RS07710 | -
Ribulose-bisphosphate carboxylase | CO2 + H2O + D-Ribulose 1,5-bisphosphate -> 2 3-Phospho-D-glycerate + 2 H+ | cytosol | 4.1.1.39 | ALW85_RS09995 and ALW85_RS10000 | -
Sedoheptulose-bisphosphatase | H2O + Sedoheptulose 1,7-bisphosphate -> Phosphate + Sedoheptulose 7-phosphate | cytosol | 3.1.3.11, 3.1.3.37 | ALW85_RS02755 | -

Genes: ALW85_RS12345, ALW85_RS04105, ALW85_RS01710, ALW85_RS01725, ALW85_RS04035, ALW85_RS01720, ALW85_RS12335, ALW85_RS11215, ALW85_RS09265, ALW85_RS02315, ALW85_RS09995, ALW85_RS10000, ALW85_RS07710, ALW85_RS03100, ALW85_RS02755

Subsystem: Carbon fixation in photosynthetic organisms